# Clca2
Organism: Mus musculus
Protein name: Calcium-activated chloride channel regulator 2

Ligands in cell-cell communication lists:
1. Apoa1 (Apolipoprotein A-I): listed by NicheNet v1; predicted
2. Klk1b22 (Kallikrein 1-related peptidase b22): listed by NicheNet v1; predicted
3. Pcdh1: listed by NicheNet v1; predicted